Protein: NGFR (nerve growth factor receptor)
Organism: Homo sapiens
Source: PhosphoSitePlus regulatory sites
Protein type: Membrane protein, integral; Receptor, misc.
UniProt: P08138

Modified sites with a known effect (2):
- S303 phosphorylation: PEGEKLHsDSGISVD | function: molecular association, regulation; intracellular localization | process: carcinogenesis, induced; cytoskeletal reorganization; cell growth, altered | protein binding: CLIM1 (induced) | note: inactivation of Rho ; NGFR-mediated glioma invasion ; translocation to lipid rafts | PMID 12682012; 26119933
- S425 phosphorylation: CSESTATsPV_____ | function: molecular association, regulation | process: carcinogenesis, inhibited | protein binding: CLIM1 (disrupted) | note: NGFR mediated glioma invasion | PMID 26119933
